MNXR201085: reaction in the MetaNetX namespace

Reaction: (R)-4'-phospho-S-sulfopantetheine + H2O = (R)-S-sulfopantetheine + phosphate
Mass and charge balanced.
Compounds:
- (R)-4'-phospho-S-sulfopantetheine (MNXM1129763; chebi:177302), C11H20N2O10PS2, charge -3, SMILES CC(C)(COP(=O)([O-])[O-])[C@@H](O)C(=O)NCCC(=O)NCCSS(=O)(=O)[O-]
- H2O (WATER; mnx:WATER), H2O, charge 0, SMILES [H]O[H]
- (R)-S-sulfopantetheine (MNXM1364637; chebi:177303), C11H21N2O7S2, charge -1, SMILES CC(C)(CO)[C@@H](O)C(=O)NCCC(=O)NCCSS(=O)(=O)[O-]
- phosphate (MNXM9; chebi:43474), HO4P, charge -2, SMILES [H]OP(=O)([O-])[O-]

The same reaction in each source database:
- Rhea 68340: (R)-4'-phospho-S-sulfopantetheine + H2O = (R)-S-sulfopantetheine + phosphate
